Brain Lacerations
Organism: Homo sapiens
Source: DisGeNet, disease

Members (67):
- ALB, APEX1, ASIC1, ASTN1, BDNF, CCL2, CD14, CEBPB, CES1, CFB, CHRM2, CHRNA7, CLEC4E, CSF3, CXCL10, EPO, FGF2, FOS, GABRB3, GABRG3, GRM8, GSK3B, HSPA1A, IFNL3, IL10, IL12RB2, IL13RA2, IL17RD, IL18R1, IL1A, IL1B, IL1R1, IL1RN, IL2, IL31RA, IL6, IL7, IL9R, IRF1, JUN, LSG1, LY86, MMP9, MPO, NPPB, PARP1, PGLYRP1, PPP3CA, PTGS2, S100B
- SERPINC1, SOD2, TICAM2, TLR1, TLR2, TLR4, TLR9, TNF, TNFRSF13B, TNFRSF13C, TNFRSF14, TNFRSF1A, TNFSF10, TNFSF12, TRAF4, UCP2, VEGFA